Pathway figure: Flavonoid biosynthetic pathway and the direct transcriptional regulation of flavonoid biosynthesis in fruits
Paper: Molecular insights into the regulation of flavonoid biosynthesis in fruits. Lili Chen, et al. Hortic Res. 2026 Feb;13(2). PMC12936441, F3

Caption: Flavonoid biosynthetic pathway and the direct transcriptional regulation of flavonoid biosynthesis in fruits. (a) Flavonoid biosynthetic pathway. PAL, phenylalanine ammonia lyase; C4H, cinnamate 4-hydroxylase; 4CL, 4-coumaroyl CoA ligase; CHS, chalcone synthase; CHI, chalcone isomerase; FNS, flavone synthase; F3H, flavanone 3-hydroxylase; F3′H, flavonoid 3′-hydroxylase; F3′5′H, flavonoid 3′5′-hydroxylase; FLS, flavonol synthase; UFGT, uridine diphosphate (UDP)-glucose flavonoid-3-O-glycosyltransferase; DFR, dihydroflavonol 4-reductase; ANS, anthocyanidin synthase; LAR, leucoanthocyanidin reductase. (b) TFs that directly regulate flavonoid biosynthesis in fruits. Arrows and blunt ends represent promotion and inhibition effects, respectively
